MNXR179022: TRANS-RXNAVI-27596.ce.brachyexp.CPD-7043_CPD-7043

Reaction: PMF (MNXM01) [side 1] + Amylopectin (MNXM733405) [side 2] = PMF (MNXM01) [side 2] + Amylopectin (MNXM733405) [side 1]
Mass and charge balanced. Transport between compartments.

The same reaction in each source database:
- ModelSEED rxn29837 (TRANS-RXNAVI-27596.ce.brachyexp.CPD-7043_CPD-7043): H+ [inside] + Amylopectin [outside] = H+ [outside] + Amylopectin [inside]
